Curated chemical-gene interactions, Comparative Toxicogenomics Database
Organism: Mus musculus

Interactions in context:
- the compound binds to and results in increased activity of CHRNA7 protein (PMID 18848931)

Compound: A-582941 (MeSH C524029)
